CHEK1: innate immunity interactions
Curated in InnateDB. Organism: Homo sapiens.

- BIRC2 physically interacts with CHEK1 (physical interaction). gst pull down, PMID 14759516
- Complex of 3 interactors (physical association; CHEK1 dna). chromatin immunoprecipitation assays, epithelial cell, osteosarcoma cell line, PMID 16990795
- Phosphorylation of CHEK1 by ATM (phosphorylation reaction; ATM as enzyme, CHEK1 as enzyme target). in-gel kinase assay, PMID 10608806
- TP53 interacts with CHEK1 (physical association; CHEK1 dna). chromatin immunoprecipitation assays, epithelial cell, osteosarcoma cell line, PMID 16990795; unspecified method, PMID 15016801
- XIAP physically interacts with CHEK1 (physical interaction). gst pull down, PMID 14759516; coimmunoprecipitation, epithelial cell, cervical cancer cell line, PMID 14759516; pull down, PMID 14759516